Pathway figure: NAT10-mediated regulatory mechanisms in various human cancers
Paper: The NAT10/ac4C axis: a central nexus linking RNA acetylation to immunometabolic signaling in disease. Caiyun Shang, et al. Cell Commun Signal. 2026;24(NA). PMC13088626, F6
Text mining of the figure suggests these Homo sapiens genes: ATP6V0E1, YTHDC1, ATF4, ITGB3, JUNB, MMP1, CEBPG, SIMALR, DDX5, HLTF, SLC7A11, ENO1, GAS5, SGK2, TRIM44, NAT10, AHNAK, BCL9L, SOX4, AKT1, MT-TA, ACLY, MDM2, HSP90AA1, DDIAS, HMGB2, TNC, CXCL2, KLF5, COL5A1, SRSF2, SMYD2, KIF23, PPAN, NANOGP8, CEP170, GPR37, MITF, DDX41, ZNF746, FOXP1, HMGA1, KRT8, ATAD2, SNX5

Caption: Schematic overview of NAT10-mediated regulatory mechanisms in various human cancers. NAT10 exerts oncogenic or tumor-promoting effects through multiple pathways, including ac4C modification of RNAs (majority), direct acetylation of protein substrates, and protein–protein interactions. These mechanisms collectively influence gene expression, signaling pathways, and cellular processes that contribute to cancer progression
